AMELX: pathway-derived functional interactions
Reactome functional interaction network. Organism: Homo sapiens.

- AMELX acts on and is acted on by [activation, catalysis, same complex, shared input] FAM20C.
- AMELX is acted on by [activation] FAM20A.
- AMELX is acted on by [expression control] NFIC.